Organism: Homo sapiens
Source: DisGeNet, disease

Members (4):
CSF2, DNAJC21, ERCC6L2, SRP72

Category: Bone Marrow failure syndromes